Organism: Homo sapiens

Steps in order:

Step 1. glutathione + RX → a glutathione-toxin conjugate + HX
Reaction: RX + glutathione -> HX + a glutathione-toxin conjugate
Takes place in: cytosol
Catalysed by: GTH2 | Glutathione S-transferase Mu 2 (GSTM2) | hGSTK1 [outer membrane-bounded periplasmic space] | glutathione S-transferase A3-3 (GSTA3) | Glutathione S-transferase theta-4 | Glutathione S-transferase Mu 5 (GSTM5) | Glutathione S-transferase A3 (GSTA3) [cytoplasm] | Microsomal glutathione S-transferase 2 (MGST2) [membrane] | Glutathione S-transferase Mu 3 (GSTM3) | Glutathione S-transferase theta-1 (GSTT1) | glutathione S-transferase | glutathione S-transferase theta 2 (GSTT2B) | Glutathione S-transferase Mu 4 (GSTM4) | Microsomal glutathione S-transferase 3 (MGST3) [membrane] | GSTO-2 (GSTO2) [cytoplasm] | MAAI (GSTZ1) [cytoplasm] | Glutathione S-transferase theta-2 (GSTT2) | GTH2 (GSTA2) | glutathione S-transferase A1 | glutathione S-transferase A heterodimer | Glutathione S-transferase A4 (GSTA4) | Microsomal glutathione S-transferase 1 (MGST1) [mitochondrion] | Glutathione S-transferase P (GSTP1) | GTH4 (GSTM1) [cytoplasm] | Glutathione S-transferase A5 (GSTA5) (EC 2.5.1.18)
Where:
  RX = organic halide
  a glutathione-toxin conjugate = S-substituted glutathione
  GTH2 = complex of 2 GTH2 (GSTA2)
  glutathione S-transferase A1 = complex of 2 glutathione S-transferase A1 subunit (GSTA1)
  glutathione S-transferase A heterodimer = complex of glutathione S-transferase A1 subunit (GSTA1), GTH2 (GSTA2)
Evidence (PubMed): 8431482
Followed by: step 2

Step 2. a glutathione-toxin conjugate + H2O → a [Cys-Gly]-S-conjugate + L-glutamate
Reaction: H2O + a glutathione-toxin conjugate -> glt + a [Cys-Gly]-S-conjugate
Takes place in: cytosol
Catalysed by: GGT 7 (GGT7) | GGT 6 (GGT6) | gamma glutamyltranspeptidase | CD224 (GGT1) [membrane] | GH (GGH) [lysosome] (EC 3.4.19.9)
Where:
  a [Cys-Gly]-S-conjugate: any of 4-hydroxy-2-nonenal-[Cys-Gly] conjugate
Evidence (PubMed): 8816764
Followed by: step 3

Step 3. a [Cys-Gly]-S-conjugate + H2O → an L-cysteine-S-conjugate + glycine
Reaction: a [Cys-Gly]-S-conjugate + H2O -> gly + an L-cysteine-S-conjugate
Takes place in: cytosol
Catalysed by: CD13 (ANPEP) [plasma membrane] (EC 3.4.11.2)
Where:
  gly = glycine
  an L-cysteine-S-conjugate = S-substituted L-cysteine
Followed by: step 4, step 5

Step 4. an L-cysteine-S-conjugate + acetyl-CoA → a mercapturate + coenzyme A + H+
Reaction: acetyl-CoA + an L-cysteine-S-conjugate -> coenzyme A + H+ + a mercapturate
Takes place in: cytosol
EC 2.3.1.80
Where:
  a mercapturate = S-substituted N-acetyl-L-cysteine

Step 5. an L-cysteine-S-conjugate + H2O → pyruvate + a thiol + ammonia + H+
Reaction: H2O + an L-cysteine-S-conjugate -> ammonia + H+ + a thiol + pyruvate
Takes place in: cytosol
EC 4.4.1.6
Where:
  a thiol = thiol

Genes (28): A8MPT4, ANPEP, GGH, GGT1, GGT6, GGT7, GSTA1, GSTA2, GSTA3, GSTA4, GSTA5, GSTK1, GSTM1, GSTM2, GSTM3, GSTM4, GSTM5, GSTO2, GSTP1, GSTT1, GSTT2, GSTT2B, GSTZ1, MGST1, MGST2, MGST3, gamma glutamyltranspeptidase, glutathione S-transferase

These steps make up the pathway: glutathione-mediated detoxification I
HumanCyc (Pathway Commons 12) PWY-4061

Please note: This is a general detoxification pathway, where the first step can be catalyzed by many different enzymes, collectively known as glutathione transferases, or GSTs. In the first reaction, R may be an aliphatic, aromatic or heterocyclic group, and X may be a sulfate, nitrile or halide group. General Background Thiols play several major roles in the cell; they help maintain the redox balance, keeping a reduced environment (see the pathway glut-redox-pwy), they fight reactive oxygen and nitrogen species (ROS and NOS, respectively), and they are involved in the detoxification of many other toxins and stress-inducing factors. In most organisms the major thiol is the tripeptide glutathione (γ-Glu-Cys-Gly, known as GSH). GSH is active against toxins by a process that involves multiple enzymes, and in the case of eukaryotes, occurs across multiple organs. About This Pathway In this important detoxification mechanism GSH binds to electrophilic chemicals, forming conjugates which are exported from the cell. These conjugation reactions have been demonstrated for a multitude of foreign chemicals, as well as endogenous reactive intermediates. GSH has been shown to form thioether conjugates with leukotrienes, prostaglandins, hepoxilin, nitric-oxide, hydroxyalkenals, L-ascorbate, L-dopa, dopamine, and maleate, and it forms thioesters with cys, coenzyme A, proteins, and other cellular thiols (PMID 9755286). In addition, GSH also binds endogenous metals, such as copper, selenium, chromium, and zinc, via nonenzymatic reactions. The first step is catalyzed by cplx-5803, a family of enzymes found mainly in the cytosol. Once formed, the GSH-toxin conjugates are metabolized by the same degradative enzymes that metabolize GSH (see gamma-glutamyl cycle). The GSH-toxin conjugate is transported out of the cell, where it is subsequently degraded by hs06361-monomer or cplx-6042, and dipeptidases. The breakdown products of the GSH-toxin conjugates (glutamate and glycine) are reabsorbed and can be used for GSH synthesis. The s-substituted-l-cysteines that is left is also transported back into the cell, where it can be metabolized in different ways. One route is the acetylation of the amino group of the cysteinyl residue by intracellular N-acetyltransferases to form the corresponding mercapturic acids (N-acetylcysteine S-conjugates). The addition of the N-acetylcysteine moiety generally increases the compound's polarity and water solubility, and converts neutral compounds to anions, facilitating their transport across cell membranes and their excretion from the organism (PMID 4892500). Mercapturic acids are released into the circulation or bile; some are eventually excreted in urine, and some may undergo further metabolism. A second route for s-substituted-l-cysteines is the breakage of the carbon-sulfur bond, catalyzed by monomer-10303 resulting in the formation of thiols, pyruvate and ammonia (PMID 4024656, 9045797, 15627473). This enzymatic activity has been shown in both eukaryotes (PMID 5627473) and prokaryotes (PMID 12480900). The thiols which are produced in this reaction are most likely oxidized to sulfonates, or methylated to methylsulfinyl or methylsulfonyl derivatives. Yet additional fates for s-substituted-l-cysteines are possible. It has been shown that these compounds can be substrates for other enzymes, including aminotransferase and L-amino acid oxidase (PMID 15627473). While this pathway has been studied in detail in eukaryotes, considerably less in known about bacteria. Recent sequencing projects of bacterial genomes have revealed the presence of numerous glutathione S-transferase genes in many microbes (PMID 9045797, 11876405). Biochemical evidence for the activity of such enzymes is also abundant. It seems that bacteria are more likely to continue by the cysteine conjugate lyase route, as there are several reports for this activity in bacteria (PMID 4024656, 12480900).
Evidence (PubMed): 8145281